L-xylulose reductase (Dicarbonyl/L-xylulose reductase, dcxr, UniProt Q567K5)

Organism: not recorded

Reactions catalysed
D-Xylitol + NADP <=> L-Threo-2-pentulose + NADPH + Hydrogen Ion